Compound: Zeaxanthin
KEGG compound C06098
Also called: (3R,3'R)-beta,beta-Carotene-3,3'-diol

## Properties
* Formula: C40H56O2
* Exact mass: 568.4280
* Mol weight: 568.87

## Reactions
* Zeaxanthin + 2 Reduced ferredoxin + 2 H+ + Oxygen <=> Antheraxanthin + 2 Oxidized ferredoxin + H2O (R06946, EC 1.14.15.21)
* Antheraxanthin + Ascorbate <=> Zeaxanthin + Dehydroascorbate + H2O (R07179, EC 1.23.5.1)
* beta-Cryptoxanthin + 2 Reduced ferredoxin + H+ + Oxygen <=> Zeaxanthin + 2 Oxidized ferredoxin + H2O (R07559, EC 1.14.15.24, 1.14.13.-)
* Zeaxanthin + 2 Reduced acceptor + 2 Oxygen <=> Adonixanthin + 2 Acceptor + 3 H2O (R07571, EC 1.14.99.64)
* Zeaxanthin + 2 UDP-glucose <=> Zeaxanthin diglucoside + 2 UDP (R07574, EC 2.4.1.276)
* Zeaxanthin <=> Thermozeaxanthin (R07580)
* Zeaxanthin <=> Caloxanthin (R07841)
* Zeaxanthin + 2 Oxygen <=> Crocetin dialdehyde + 2 (3S)-3-Hydroxycyclocitral (R09603, EC 1.13.11.84)
* beta-Carotene + 4 Reduced ferredoxin + 2 H+ + 2 Oxygen <=> Zeaxanthin + 4 Oxidized ferredoxin + 2 H2O (R09747, EC 1.14.15.24)
* Violaxanthin + 2 Ascorbate <=> Zeaxanthin + 2 Dehydroascorbate + 2 H2O (R10055, EC 1.23.5.1)
* Zeaxanthin + 4 Reduced ferredoxin + 4 H+ + 2 Oxygen <=> Violaxanthin + 4 Oxidized ferredoxin + 2 H2O (R10070, EC 1.14.15.21)
* Zeaxanthin + Oxygen <=> (3R)-11-cis-3-Hydroxyretinal + (3R)-all-trans-3-Hydroxyretinal (R10192, EC 1.13.11.65)
* Zeaxanthin + Oxygen <=> beta-Citraurin + (3S)-3-Hydroxycyclocitral (R10843, EC 1.13.11.84)

## Pathways
* Carotenoid biosynthesis (map00906)
* Biosynthesis of various plant secondary metabolites (map00999)
* Biosynthesis of terpenoids and steroids (map01062)
* Biosynthesis of plant hormones (map01070)
* Metabolic pathways (map01100)
* Biosynthesis of secondary metabolites (map01110)

## Modules
* Zeaxanthin biosynthesis, lycopene => beta-carotene => zeaxanthin (M01045)
* Xanthophyll cycle (M01046)

## Classification
* Lipids > PR  Prenol lipids > PR01 Isoprenoids > PR0107 C40 isoprenoids (tetraterpenes)
* Phytochemical compounds > Terpenoids > Carotenoids and apocarotenoids > Carotenoids
* Secondary metabolites in pathway maps [br08011.html] > Biosynthetic pathways and modules of secondary metabolites

## Cross-references
* CAS: 144-68-3
* PubChem: 8363
* ChEBI: 27547
* LIPIDMAPS: LMPR01070261
* KNApSAcK: C00000931
* PDB-CCD: 5X6[PDBj]
* J-GLOBAL: J5.830K
